Organism: Homo sapiens

Complexes listed under this subunit:
[this subunit] x2 [PDB; PDB:1dok, PDB:1don, PDB:1dom]

Subunit: CCL2